One lipid class (a kind of N-acetyl-beta-D-galactosaminyl-(1->4)-[N-acetyl-alpha-neuraminosyl-(2->3)]-beta-D-galactosyl-(1->3)-N-acetyl-beta-D-galactosaminyl-(1->4)-beta-D-galactosyl-(1->4)-beta-D-glucosyl-(11')-ceramide(1-)), from SwissLipids.
SMILES: O[C@H]1[C@H]([C@H](O[C@H]([C@@H]1O)O[C@@H]2[C@H](O[C@@H](OC[C@@H]([C@@H](CCCCCCCCCCCCCCC)O)NC(=O)*)[C@@H]([C@H]2O)O)CO)CO)O[C@H]3[C@@H]([C@H]([C@@H](O)[C@H](O3)CO)O[C@@H]4O[C@@H]([C@@H]([C@@H]([C@H]4O)O[C@]5(O[C@]([C@@H]([C@H](C5)O)NC(C)=O)([C@@H]([C@@H](CO)O)O)[H])C([O-])=O)O[C@H]6[C@@H]([C@H]([C@@H](O)[C@H](O6)CO)O)NC(C)=O)CO)NC(C)=O

The entry described above is Ganglioside GalNAc-GM1b(d18:0).